tfap2e (ZFIN:ZDB-GENE-040426-1455)
GO-CAM causal activity model. Organism: Danio rerio.

Annotated activities:
- tfap2e acts causally upstream of or within melanocyte differentiation [PMID 20862309]